Paper: Development of the novel pre-emergence herbicide pyroxasulfone. Masao Nakatani, et al. J Pestic Sci. 2016 Aug 20;41(3):107-112. PMC6140635, F7
Pathway figure: Development of the novel pre-emergence herbicide pyroxasulfone
